Activate, PLC (Phospholipase C) leads to Increase, inositol triphosphate
Key event relationship 1439, AOP-Wiki
Upstream event: Activate, PLC (Phospholipase C)
Downstream event: Increase, inositol triphosphate

Part of:
- Network of SSRIs (selective serotonin reuptake inhibitors) (AOP 214)
- SSRI (Selective serotonin reuptake inhibitor) to hypertension (AOP 226)